# Plekha8, pleckstrin homology domain containing, family A (phosphoinositide binding specific) member 8 (Rattus norvegicus)

Lipid-related gene in the LIPID MAPS Proteome Database (LMP013591). Gene ID 500132. UniProt D3ZY60.

Synonyms: FAPP-2; RGD1563940;
Alternate names: pleckstrin homology domain-containing family A member 8; PH domain-containing family A member 8; phosphoinositol 4-phosphate adapter protein 2; phosphatidylinositol-four-phosphate adapter protein 2;
Map Location: 4q24
Function: Cargo transport protein that is required for apical transport from the trans-Golgi network (TGN). Transports AQP2 from the trans-Golgi network (TGN) to sites of AQP2 phosphorylation. Mediates the non-vesicular transport of glucosylceramide (GlcCer) from the trans-Golgi network (TGN) to the plasma membrane and plays a pivotal role in the synthesis of complex glycosphingolipids. Binding of both phosphatidylinositol 4- phosphate (PIP) and ARF1 are essential for the GlcCer transfer ability. Also required for primary cilium formation, possibly by being involved in the transport of raft lipids to the apical membrane, and for membrane tubulation (By similarity)
Similarity: Contains 1 PH domain. {ECO:0000255 PROSITE- ProRule:PRU00145}.
Subcellular Location: Cytoplasm . Golgi apparatus, trans-Golgi network membrane . Membrane {ECO:0000250}; Peripheral membrane protein . Note=Mainly localized to the trans-Golgi network (TGN) but also found at the rims of Golgi cisternae. Associates with ARF1 at Golgi apparatus membranes (By similarity)
Subunit: Homodimer. Interacts with ARF1; the interaction together with phosphatidylinositol 4-phosphate binding is required for FAPP2 GlcCer transfer ability
GO function: ceramide binding (ISS); glycolipid binding (ISS); glycolipid transporter activity (ISS); phosphatidylinositol-4-phosphate binding (ISS)
GO process: ER to Golgi ceramide transport (ISS); lipid transport (ISS); protein transport (IEA)
GO component: membrane (IEA); trans-Golgi network (ISS)
Domains: Glycolipid transfer protein domain; Pleckstrin homology domain; Pleckstrin homology-like domain